Organism: Mus musculus
Source: PhosphoSitePlus regulatory sites

Modified sites with a known effect (1):
- S737 phosphorylation: LAVSRTSsPVRARKL | domain RasGEF_N | function: activity, induced; intracellular localization; phosphorylation | note: regulates phosphorylation of MEK and ERK | PMID 15128856

Protein: Rasgrf2 (RAS protein-specific guanine nucleotide-releasing factor 2)
Protein type: GEF; GEF, Ras
UniProt: P70392
